SSL2-TFIIH (SSL2-TFIIH of the holow TFIIH complex)
Signalling relations curated in SPIKE. Organism: Homo sapiens.
XPD and XPB helicase-containing transcription-repair complex TFIIH Dynamic interaction of TTDA with TFIIH is stabilized by nucleotide excision repair in living cells. PLoS Biol. 2006 Jun;4(6):e156. Epub 2006 May 9.

- Complex with members: GTF2H4, ERCC2, GTF2H2, GTF2H3, GTF2H1, ERCC3, GTF2H5